4-(Methylnitrosamino)-1-(3-pyridyl)-1-butanol (cpd20828) in ModelSEED biochemistry

formula C10H15N3O2, charge 0, mass 209.0; SMILES CN(CCCC(O)c1cccnc1)N=O; InChIKey OGRXKBUCZFFSTL-UHFFFAOYSA-N

Synonyms: 4-[methyl(nitroso)amino]-1-(pyridin-3-yl)butan-1-ol; NNAL

KEGG C19574; MetaCyc CPD-21235

Formed in:
- NADPH + H+ + NNK (carcinogen) <=> NADP + 4-(Methylnitrosamino)-1-(3-pyridyl)-1-butanol (rxn16257, EC 1.1.1.146, 1.1.1.184)
Consumed in:
- NADPH + O2 + H+ + 4-(Methylnitrosamino)-1-(3-pyridyl)-1-butanol => H2O + NADP + 1-(Methylnitrosoamino)-4-(3-pyridinyl)-1,4-butanediol (rxn16261)
- NADPH + O2 + H+ + 4-(Methylnitrosamino)-1-(3-pyridyl)-1-butanol => H2O + NADP + alpha-[3-[(Hydroxymethyl)nitrosoamino]propyl]-3-pyridinemethanol (rxn16262)
- UDPglucuronate + 4-(Methylnitrosamino)-1-(3-pyridyl)-1-butanol <=> UDP + H+ + 4-(Methylnitrosamino)-1-(3-pyridyl)-1-butanol glucuronide (rxn16263, EC 2.4.1.17)
- UDPglucuronate + 4-(Methylnitrosamino)-1-(3-pyridyl)-1-butanol <=> UDP + NNAL-N-glucuronide (rxn16264, EC 2.4.1.17)
- 4-(Methylnitrosamino)-1-(3-pyridyl)-1-butanol <=> 4-(Methylnitrosamino)-1-(3-pyridyl-N-oxide)-1-butanol (rxn16267)